ZNF629 (zinc finger protein 629)
Homo sapiens, CollecTRI2

Regulator class: DNA-binding transcription factor
Content: signed links from curated resources and from text mining of abstracts (ExTRI2); counts in brackets are statements of an increase or a decrease

Targets with no sign in the literature, given a positive sign by the database's default rules (1):
- HMGB1 (high mobility group box 1): ExTRI2; PMID 23803172, 30956264
